SFSWAP (splicing factor, suppressor of white-apricot homolog (Drosophila))
Signalling relations curated in SPIKE. Organism: Homo sapiens.

Upstream: ATM regulates (effect not stated) SFSWAP by phosphorylation [Matsuoka 2007, PMID 17525332]
Upstream: ATR regulates (effect not stated) SFSWAP by phosphorylation. Stokes et al (Comb Lab) [Stokes 2007, PMID 18077418]
Interacts with: RNPS1 (Y2H) [PMID 17145710, 17353931]